# Phosphoribosylglycinamide formyltransferase (purN, PA0944); also called 5'-phosphoribosylglycinamide transformylase, GAR transformylase, GART

Organism: Pseudomonas aeruginosa PAO1
General function: Involved in hydroxymethyl-, formyl- and related transferase activity
Specific function: 10-formyltetrahydrofolate + N(1)-(5-phospho-D- ribosyl)glycinamide = tetrahydrofolate + N(2)-formyl-N(1)-(5- phospho-D-ribosyl)glycinamide

## Gene Ontology
Function: catalytic activity; glycine hydroxymethyltransferase activity; hydroxymethyl-, formyl- and related transferase activity; methyltransferase activity; phosphoribosylglycinamide formyltransferase activity; transferase activity; transferase activity, transferring one-carbon groups
Process: 'de novo' IMP biosynthetic process; biosynthetic process; cellular nitrogen compound metabolic process; IMP biosynthetic process; metabolic process; nitrogen compound metabolic process; nucleobase, nucleoside and nucleotide metabolic process; nucleobase, nucleoside, nucleotide and nucleic acid metabolic process; nucleoside phosphate metabolic process; nucleotide metabolic process; purine nucleoside monophosphate biosynthetic process; purine nucleotide biosynthetic process; purine nucleotide metabolic process; purine ribonucleoside monophosphate biosynthetic process